lead chloride
Eisenia fetida, Comparative Toxicogenomics Database, MeSH C029891

Lead chloride results in increased expression of protein:
- HSP70, HSPA1A, MT2 (PMID 15734587)

Interactions in context:
- [Cadmium Chloride co-treated with lead chloride co-treated with zinc chloride] results in decreased expression of COX1 mRNA (PMID 18634820)
- [Cadmium Chloride co-treated with lead chloride co-treated with zinc chloride] results in increased expression of CYTB mRNA (PMID 18634820)
- [Cadmium Chloride co-treated with lead chloride co-treated with zinc chloride] results in increased expression of MRPS16 mRNA (PMID 18634820)
- [Cadmium Chloride co-treated with lead chloride co-treated with zinc chloride] results in decreased expression of PVALB mRNA (PMID 18634820)
- [Cadmium Chloride co-treated with lead chloride co-treated with zinc chloride] results in increased expression of TPT1 mRNA (PMID 18634820)
